The TMEM199 (TMEM199) Family (TC 9.B.206)
=========================================

Transporter Classification Database family. Class 9: Incompletely Characterized Transport Systems; subclass 9.B: Putative transport proteins.

Congenital disorders of glycosylation (CDGs) lead to diseases with aberrant protein glycosylation, some of which disturb Golgi homeostasis. TMEM199 is a human homolog of yeast V-ATPase assembly factor Vph2p (also known as Vma12p). Jansen et al. 2016 identified four people with different mutations in TMEM199. The adolescent individuals exhibited mild phenotypes of hepatic steatosis, elevated aminotransferases and alkaline phosphatase, hypercholesterolemia and low serum ceruloplasmin. Affected individuals showed abnormal N- and mucin-type O-glycosylation with reduced incorporation of galactose and sialic acid as seen in other Golgi homeostasis defects. TMEM199 localized to the endoplasmic reticulum and Golgi apparatus. Thus, TMEM199 is involved in Golgi homeostasis, and deficiency results in a hepatic abnormalities. Human TMEM199 is 208 aas long with two C-terminal TMSs.